PMI40 (SGD:S000000805)
GO-CAM causal activity model. Organism: Saccharomyces cerevisiae S288C.

Annotated activities:
- PMI40 has mannose-6-phosphate isomerase activity [direct assay: PMID 8011630]
- PMI40 acts in glycoprotein biosynthetic process [mutant phenotype: PMID 1377774]
- PMI40 acts in cell wall mannoprotein biosynthetic process [mutant phenotype: PMID 1377774]
- PMI40 acts in GDP-mannose biosynthetic process [mutant phenotype: PMID 1377774]
- PMI40 has zinc ion binding [automatically integrated combinatorial: PMID 30358795]
Other statements:
- PMI40 (located in cytoplasm) [high throughput direct assay: PMID 14562095]
- PMI40 (located in nucleus) [high throughput direct assay: PMID 14562095]